# Other humoral immunodeficiencies
KEGG disease H00087
Category: Immune system disease

Immunodeficiency, centromeric instability, facial anomaly syndrome (ICF syndrome) is a rare autosomal recessive syndrome associated with mutations in the DNA methyltransferase 3B gene (DNMT3B) in 75% of cases. Patients have variable hypogammaglobulinemia but typically have profound reduction or absence of two or more Ig isotypes. This leads to severe immunodeficiency and death due to infection often before adulthood. Deficiencies of B-cell receptors are caused by mutations in the genes that encode immunoglobulin heavy or light chains or their associated signaling molecules, leading to agammaglobulinemia or hypogammaglobulinemia. Mutations in immunoglobulin heavy-chain genes (such as gamma1, 2, 3, or 4; alpha1 or 2; and epsilon) cause deficiencies of individual classes or subclasses of immunoglobulins, but circulating B cells are present and overall antibody function is usually normal. Mutations in the kappa light-chain gene result in a population of immunoglobulin molecules with only lambda light chains instead of the usual mixture of kappa and lambda types.

## Genes
  DNMT3B (DNA methyltransferase 3 beta)
  IGKC
  Ig heavy chain

## Pathways
  Cysteine and methionine metabolism (hsa00270)

## Parent group
  Disorders of adaptive immunity
  Primary immunodeficiency disease

## Classification
  Human diseases in ICD-11 classification > 04 Diseases of the immune system > Primary immunodeficiencies > 4A01  Primary immunodeficiencies due to disorders of adaptive immunity

## Cross-references
  ICD-11: 4A01.1Y
  MeSH: C537362

## References
  Buckley RH. Primary immunodeficiency diseases due to defects in lymphocytes. N Engl J Med 343:1313-24 (2000) doi:10.1056/NEJM200011023431806
  Kumar A et al. Current perspectives on primary immunodeficiency diseases. Clin Dev Immunol 13:223-59 (2006) doi:10.1080/17402520600800705
  Lim MS and Elenitoba-Johnson KS. The molecular pathology of primary immunodeficiencies. J Mol Diagn 6:59-83 (2004) doi:10.1016/S1525-1578(10)60493-X
  Geha RS et al. Primary immunodeficiency diseases: an update from the International Union of Immunological Societies Primary Immunodeficiency Diseases Classification Committee. J Allergy Clin Immunol 120:776-94 (2007) doi:10.1016/j.jaci.2007.08.053
